Organism: Rickettsia bellii (strain RML369-C)

Sub-pathway: heme A from heme O
Step 1 of 1: Heme A synthase, gene ctaA (RBE_0255), UniProt Q1RJX8, EC 1.17.99.9
  Fe(II)-heme o + 2 A + H2O => Fe(II)-heme a + 2 AH2 [RHEA:63388]
  Cofactors: heme b
  Location: Cell membrane; Multi-pass membrane protein
  Evidence for the pathway: by sequence model

Pathway: heme A biosynthesis (porphyrin-containing compound metabolism) in Rickettsia bellii (strain RML369-C).
